Pathway figure: Expression profiles of DEGs related to sucrose and starch metabolic pathway during C
Paper: Hormonal and transcriptional analyses provides new insights into the molecular mechanisms underlying root thickening and isoflavonoid biosynthesis in Callerya speciosa (Champ. ex Benth.) Schot. Shaochang Yao, et al. Sci Rep. 2021;11:9. PMC7794344, F5

Caption: Expression profiles of DEGs related to sucrose and starch metabolic pathway during C. speciosa root thickening. Heat maps indicate the log10-transformed FPKM expression values. The numbers (6, 12, 18, 30) at the bottom of the heat maps represent the four different developmental ages. Changes in expression level are indicated by a change in color; from blue to red indicates an expression level from low to high. All data shown reflect the mean of three biological replicates (n = 3).
